Relations of Homo sapiens TMEM81 in Comparative Toxicogenomics Database, through Pathway Commons

TMEM81 is affected by N(alpha)-methyl-L-tryptophan [PMID 31054353]; acrylamide [PMID 32763439]; aristolochic acid A [PMID 33212167]; pentanal [PMID 26079696]; trichostatin A [PMID 28542535]; urethane [PMID 28818685]; valproic acid [PMID 29154799].